Reaction class: C1b-C2a:C1b-*:C1c-C2b; C1c-C2b:O1a-*:C1b+C8y-C2a+C8y
KEGG reaction class RC01786 (atom-type changes at the reaction centre, the different atoms and the matched atoms)

Substrate-product pairs
  Heme / Heme O

Reactions
  Heme + H2O + trans,trans-Farnesyl diphosphate <=> Heme O + Diphosphate (R07411)

Pathways
  Porphyrin metabolism (rn00860)
  Metabolic pathways (rn01100)
  Biosynthesis of secondary metabolites (rn01110)
  Biosynthesis of cofactors (rn01240)

Orthologs
  heme o synthase [EC:2.5.1.141] (K02257)
